Xylamidine tosylate (USAN)
KEGG drug D06343
Also called: Xylamidine tosylate hydrate

[Properties]
* Formula: (C19H24N2O2)2. (C7H8O3S)2. H2O
* Exact mass: 986.417
* Mol weight: 987.2306

[Efficacy]
* Serotonin receptor antagonist

[Targets]
* HTR2

[Pathways of the targets]
* Neuroactive ligand-receptor interaction (hsa04080)

[Classification]
* Target-based classification of drugs > G Protein-coupled receptors > Rhodopsin family > Serotonin > HTR2

[Cross-references]
* PubChem: 47208000
* LigandBox: D06343
